MNXR134906: 2-methylpropionyl-ACP:malonyl-[acyl-carrier-protein] C-acyltransferase (decarboxylating)

Reaction: 4-methyl-3-oxo-pentanoyl-ACP + CO2 + ACP = isobutyryl-ACP + Malonyl-acyl-carrierprotein-
Not balanced or not checked.
Compounds:
- 4-methyl-3-oxo-pentanoyl-ACP (MNXM10220; seedM:cpd11546)
- CO2 (MNXM13; chebi:16526), CO2, charge 0, SMILES O=C=O
- ACP (MNXM740696; seedM:cpd11493)
- isobutyryl-ACP (MNXM11912; seedM:cpd11545)
- Malonyl-acyl-carrierprotein- (MNXM731940; seedM:cpd11492)
EC numbers: 2.3.1.0

The same reaction in each source database:
- ModelSEED rxn05409 (2-methylpropionyl-ACP:malonyl-[acyl-carrier-protein] C-acyltransferase (decarboxylating)): Malonyl-acyl-carrierprotein- + isobutyryl-ACP = CO2 + ACP + 4-methyl-3-oxo-pentanoyl-ACP
